Ortholog: procyclin
KEGG ortholog K14479
Symbol: EP

[Pathways]
African trypanosomiasis (map05143)

[Functional classification]
KEGG Orthology (KO) > Brite Hierarchies > Protein families: signaling and cellular processes > Glycosylphosphatidylinositol (GPI)-anchored proteins
Glycosylphosphatidylinositol (GPI)-anchored proteins > Antigens

[References]
Stiles JK et al. Trypanosome apoptotic factor mediates apoptosis in human brain vascular endothelial cells. Mol Biochem Parasitol 133:229-40 (2004) doi:10.1016/j.molbiopara.2003.10.011
